ACLY (ATP citrate lyase)
Signalling relations curated in SPIKE. Organism: Homo sapiens.

Interacts with: TNFRSF10D (Y2H) [PMID 17145710]; CCNA1 (Y2H) [PMID 17145710]; NME2 (Y2H) [PMID 17145710, 17353931]; GSK3B (Y2H) [PMID 17145710, 17353931]; ARF6 (Y2H) [PMID 17145710]; TFE3 (Y2H) [PMID 17145710, 17353931]; VHL (Y2H) [PMID 17145710]; BCAR3 (Y2H) [PMID 17145710]; IKBKE (Y2H) [PMID 17145710, 17353931]; PRKAB1 (Y2H) [PMID 17145710, 17353931]